aurora kinase, other
KEGG ortholog K08850
Symbol: AURKX
EC: 2.7.11.1

[Functional classification]
- KEGG Orthology (KO) > Brite Hierarchies > Protein families: metabolism > Protein kinases
- KEGG Orthology (KO) > Brite Hierarchies > Protein families: genetic information processing > Chromosome and associated proteins
- Enzymes > 2. Transferases > 2.7  Transferring phosphorus-containing groups > 2.7.11  Protein-serine/threonine kinases > 2.7.11.1  non-specific serine/threonine protein kinase
- Protein kinases > Serine/threonine kinases: AGC group > AUR family [OT]
- Chromosome and associated proteins > Eukaryotic type > Sister chromatid separation proteins > Aurora kinases

[Genes in model organisms]
- Saccharomyces cerevisiae (budding yeast): IPL1
- Arabidopsis thaliana (thale cress): AUR2, AUR3, AUR1
- Schizosaccharomyces pombe (fission yeast): ark1
- Oryza sativa japonica (Japanese rice): 4327302, 4334220

[References]
- Kawabe A et al. Characterization of plant Aurora kinases during mitosis. Plant Mol Biol 58:1-13 (2005) doi:10.1007/s11103-005-3454-x
- Cheeseman IM et al. Phospho-regulation of kinetochore-microtubule attachments by the Aurora kinase Ipl1p. Cell 111:163-72 (2002) doi:10.1016/S0092-8674(02)00973-X
